ZBTB22 (zinc finger and BTB domain containing 22)
Signalling relations curated in SPIKE. Organism: Homo sapiens.

Interacts with: FBLN2 (IP) [PMID 16713569]; UBQLN4 (IP) [PMID 16169070, 16713569]; DNAJA3 (IP) [PMID 16189514, 16713569]